bromoethane
Homo sapiens, Comparative Toxicogenomics Database, MeSH C037311

Bromoethane results in increased expression of mRNA:
- ESR1 (PMID 15922381)

Bromoethane results in increased expression of protein:
- ESR1 (PMID 15922381)
